IRF7: innate immunity interactions
Curated in InnateDB. Organism: Homo sapiens.

- AIP interacts with IRF7 (physical association). affinity chromatography technology, PMID 21903422; anti tag coimmunoprecipitation, PMID 21903422; anti tag coimmunoprecipitation, epithelial cell, embryonic kidney cell line, PMID 25911105
- ATF2 interacts with IRF7 (physical association; IRF7 dna). chromatin immunoprecipitation assay, hepatocyte, liver cell line, PMID 27582466
- CCL5 interacts with IRF7 (physical association). electrophoretic mobility shift assay, kidney cell line, PMID 10938111
- CDK9 interacts with IRF7 (physical association). chromatin immunoprecipitation assay, epithelial cell, lung adenocarcinoma cell line, PMID 25520509
- CREBBP physically interacts with IRF7 (physical interaction). gst pull down, PMID 12604599; pull down, PMID 12604599
- Complex of 13 interactors (physical association). anti tag coimmunoprecipitation, epithelial cell, embryonic kidney cell line, PMID 21903422
- Complex of 3 interactors (transcriptional regulation; IRF7 dna, IFNB1 dna). affinity chromatography technology, kidney cell line, PMID 14729983
- Complex of 4 interactors (physical interaction; IRF7 dna). electrophoretic mobility supershift assay, epithelial cell, alveolar cell type II, PMID 14578356
- Complex of 5 interactors (physical association). electrophoretic mobility supershift assay, kidney cell line, PMID 15664995
- Complex of 5 interactors (physical association; IFNB1 dna). electrophoretic mobility supershift assay, kidney cell line, PMID 15664995
- EP300 physically interacts with IRF7 (physical interaction). gst pull down, PMID 12604599; pull down, PMID 12604599
- HDAC3 interacts with IRF7 (physical association; IRF7 dna). chromatin immunoprecipitation assay, plasmacytoid dendritic cell, peripheral blood, PMID 27630164
- IRAK1 physically interacts with IRF7 (physical interaction). anti tag coimmunoprecipitation, kidney cell line, PMID 15767370; pull down, PMID 21903422; fluorescent resonance energy transfer, PMID 15767370; enzymatic study, PMID 15767370
- IRF3 interacts with IRF7 (physical association; IRF7 dna). pull down, PMID 11162841; anti tag coimmunoprecipitation, fibrosarcoma cell line, PMID 11162841; affinity chromatography technology, PMID 11162841; affinity chromatography technology, PMID 18641315
- IRF7 interacts with BCL6 (transcriptional regulation). chromatin immunoprecipitation assay, B cell, ascites, PMID 19965633
- IRF7 interacts with CCL19 (transcriptional regulation; CCL19 dna). affinity chromatography technology, monocyte, peripheral blood mononuclear cell, PMID 17182562
- IRF7 interacts with CXCL10 (physical association; CXCL10 dna). affinity chromatography technology, epithelial cell of lung, lung adenocarcinoma cell line, PMID 16253303; electrophoretic mobility supershift assay, epithelial cell of lung, lung adenocarcinoma cell line, PMID 20943654
- IRF7 interacts with CXCL10 (physical association; IRF7 dna, CXCL10 dna). affinity chromatography technology, epithelial cell of lung, lung adenocarcinoma cell line, PMID 16253303; electrophoretic mobility supershift assay, epithelial cell of lung, lung adenocarcinoma cell line, PMID 20943654
- IRF7 interacts with DDX58 (physical association; DDX58 dna). chromatin immunoprecipitation assay, epithelial cell, lung adenocarcinoma cell line, PMID 25520509
- IRF7 interacts with IFNA1 (physical association; IFNA1 dna). unspecified method, PMID 10692430; unspecified method, PMID 11303025; affinity chromatography technology, fibrosarcoma cell line, PMID 14668346; chromatin immunoprecipitation assays, B cell, B-lymphoblastoid cell line, PMID 14668346; electrophoretic mobility shift assay, kidney cell line, PMID 10938111; affinity chromatography technology, epithelial cell, cervical cancer cell line, PMID 11473119
- IRF7 interacts with IFNA1 (physical association; IRF7 dna, IFNA1 dna). unspecified method, PMID 10692430; unspecified method, PMID 11303025; affinity chromatography technology, fibrosarcoma cell line, PMID 14668346; chromatin immunoprecipitation assays, B cell, B-lymphoblastoid cell line, PMID 14668346; electrophoretic mobility shift assay, kidney cell line, PMID 10938111; affinity chromatography technology, epithelial cell, cervical cancer cell line, PMID 11473119
- IRF7 interacts with IFNA1 (transcriptional regulation; IFNA1 dna). chromatin immunoprecipitation assays, fibrosarcoma cell line, PMID 19349300
- IRF7 interacts with IFNA14 (physical association; IFNA14 dna). affinity chromatography technology, macrophage, peripheral blood mononuclear cell, PMID 15699120; electrophoretic mobility shift assay, kidney cell line, PMID 10938111; affinity chromatography technology, dendritic cell, monocyte-derived dendritic cell, PMID 16014923; affinity chromatography technology, epithelial cell of lung, lung adenocarcinoma cell line, PMID 16537619; unspecified method, PMID 11303025
- IRF7 interacts with IFNA14 (transcriptional regulation; IFNA14 dna). chromatin immunoprecipitation assays, fibrosarcoma cell line, PMID 19349300
- IRF7 interacts with IFNA2 (physical association; IFNA2 dna). electrophoretic mobility shift assay, kidney cell line, PMID 10938111; affinity chromatography technology, epithelial cell, cervical cancer cell line, PMID 11473119
- IRF7 interacts with IFNA2 (physical association; IRF7 dna, IFNA2 dna). electrophoretic mobility shift assay, kidney cell line, PMID 10938111; affinity chromatography technology, epithelial cell, cervical cancer cell line, PMID 11473119
- IRF7 interacts with IFNA2 (transcriptional regulation; IFNA2 dna). chromatin immunoprecipitation assays, fibrosarcoma cell line, PMID 19349300
- IRF7 interacts with IFNA7 (transcriptional regulation; IFNA7 dna). chromatin immunoprecipitation assays, fibrosarcoma cell line, PMID 19349300
- IRF7 interacts with IFNB1 (physical association; IFNB1 dna). electrophoretic mobility shift assay, kidney cell line, PMID 10938111; affinity chromatography technology, dendritic cell, monocyte-derived dendritic cell, PMID 16014923; chromatin immunoprecipitation assays, fibrosarcoma cell line, PMID 19349300
- IRF7 interacts with IFNB1 (physical association; IRF7 dna, IFNB1 dna). electrophoretic mobility shift assay, kidney cell line, PMID 10938111; affinity chromatography technology, dendritic cell, monocyte-derived dendritic cell, PMID 16014923; chromatin immunoprecipitation assays, fibrosarcoma cell line, PMID 19349300
- IRF7 interacts with IL12A (physical association; IL12A dna). affinity chromatography technology, monocyte, blood, PMID 19164128
- IRF7 interacts with IL28B (physical association; IRF7 dna, IL28B dna). affinity chromatography technology, dendritic cell, monocyte-derived dendritic cell, PMID 17785777
- IRF7 interacts with IL29 (physical association; IRF7 dna, IL29 dna). affinity chromatography technology, dendritic cell, monocyte-derived dendritic cell, PMID 17785777
- IRF7 interacts with IL29 (transcriptional regulation; IL29 dna). pull down, epithelial cell, embryonic kidney cell line, PMID 21398614
- IRF7 interacts with IRF1 (physical association; IRF1 dna, IRF7 dna). electrophoretic mobility supershift assay, dendritic cell, monocyte-derived dendritic cell, PMID 12077266
- IRF7 interacts with IRF5 (physical association). anti bait coimmunoprecipitation, epithelial cell, breast adenocarcinoma cell line, PMID 16140744; pull down, fibrosarcoma cell line, PMID 12600985
- IRF7 interacts with IRF5 (physical association; IRF7 dna). anti bait coimmunoprecipitation, epithelial cell, breast adenocarcinoma cell line, PMID 16140744; pull down, fibrosarcoma cell line, PMID 12600985
- IRF7 interacts with IRF9 (physical association; IRF7 dna). chromatin immunoprecipitation assays, epithelial cell, cervical cancer cell line, PMID 18028425
- IRF7 interacts with ISG15 (physical association; ISG15 dna). unspecified method, PMID 9660935; electrophoretic mobility supershift assay, fibroblast, embryonic fibroblast cell line, PMID 20943654
- IRF7 interacts with MAFB (physical association). anti tag coimmunoprecipitation, epithelial cell, embryonic kidney cell line, PMID 20581830; affinity chromatography technology, PMID 20581830
- IRF7 interacts with NFKB1 (transcriptional regulation; IRF7 dna). electrophoretic mobility supershift assay, epithelial cell, cervical cancer cell line, PMID 11877397
- IRF7 interacts with PITX1 (physical association; IRF7 dna). anti bait coimmunoprecipitation, epithelial cell, cervical cancer cell line, PMID 12242290
- IRF7 interacts with RELA (physical association). chromatin immunoprecipitation assays, epithelial cell, cervical cancer cell line, PMID 18028425; chromatin immunoprecipitation assay, epithelial cell, lung adenocarcinoma cell line, PMID 25520509
- IRF7 interacts with RELA (physical association; IRF7 dna). chromatin immunoprecipitation assays, epithelial cell, cervical cancer cell line, PMID 18028425; chromatin immunoprecipitation assay, epithelial cell, lung adenocarcinoma cell line, PMID 25520509
- IRF7 interacts with RELA (transcriptional regulation; IRF7 dna). electrophoretic mobility supershift assay, epithelial cell, cervical cancer cell line, PMID 11877397
- IRF7 interacts with STAT1 (physical association; IRF7 dna). chromatin immunoprecipitation assays, epithelial cell, breast carcinoma cell, PMID 17374731; chromatin immunoprecipitation assays, epithelial cell, cervical cancer cell line, PMID 18028425
- IRF7 interacts with STAT2 (physical association; IRF7 dna). electrophoretic mobility supershift assay, dendritic cell, monocyte-derived dendritic cell, PMID 12077266; chromatin immunoprecipitation assays, epithelial cell, cervical cancer cell line, PMID 18028425
- IRF7 interacts with TANK (physical association; IRF7 dna). two hybrid, PMID 17823124; affinity chromatography technology, PMID 17823124
- IRF7 interacts with TMEM173 (physical association). anti tag coimmunoprecipitation, kidney cell line, PMID 18818105
- IRF7 interacts with TNFAIP3 (physical association). coimmunoprecipitation, B cell, Burkitt lymphoma cell line, PMID 20392859; anti tag coimmunoprecipitation, B cell, Burkitt lymphoma cell line, PMID 20392859; affinity chromatography technology, PMID 20392859
- IRF7 interacts with TRIM21 (physical association). pull down, epithelial cell, embryonic kidney cell line, PMID 18641315; anti bait coimmunoprecipitation, epithelial cell, cervical cancer cell line, PMID 20668674; affinity chromatography technology, PMID 20668674
- IRF7 interacts with Tbk1 (physical association; IRF7 dna). pull down, PMID 17599067
- IRF7 physically associates with IRF7 (physical association; IRF7 dna, IRF7 dna). anti tag coimmunoprecipitation, kidney cell line, PMID 10893229; affinity chromatography technology, PMID 22588174
- IRF7 physically interacts with IFNB1 (physical interaction; IFNB1 dna). chromatin immunoprecipitation assays, epithelial cell, cervical cancer cell line, PMID 15664995
- IRF7 physically interacts with IRF1 (physical interaction; IRF7 dna). electrophoretic mobility supershift assay, epithelial cell, alveolar cell type II, PMID 14578356; affinity chromatography technology, epithelial cell, cervical cancer cell line, PMID 10924517; chromatin immunoprecipitation assays, epithelial cell, cervical cancer cell line, PMID 10924517
- IRF7 physically interacts with IRF3 (physical interaction). coimmunoprecipitation, epithelial cell, cervical cancer cell line, PMID 9660935; pull down, PMID 11162841
- IRF7 physically interacts with IRF3 (physical interaction; IRF7 dna). chromatin immunoprecipitation assays, epithelial cell, cervical cancer cell line, PMID 15664995; chromatin immunoprecipitation assays, mononuclear cell, peripheral blood mononuclear cell, PMID 18617992
- IRF7 physically interacts with IRF7 (physical interaction; IRF7 dna, IRF7 dna). chromatin immunoprecipitation assays, epithelial cell, cervical cancer cell line, PMID 15664995; chromatin immunoprecipitation assays, mononuclear cell, peripheral blood mononuclear cell, PMID 18617992
- IRF7 physically interacts with MAVS (physical interaction). anti tag coimmunoprecipitation, kidney cell line, PMID 16153868
- IRF7 physically interacts with RIPK1 (physical interaction). coimmunoprecipitation, B cell, Burkitt lymphoma cell line, PMID 17296724
- IRF7 physically interacts with STAT1 (physical interaction; IRF7 dna). affinity chromatography technology, epithelial cell, cervical cancer cell line, PMID 10924517; chromatin immunoprecipitation assays, epithelial cell, cervical cancer cell line, PMID 10924517
- IRF7 physically interacts with STAT2 (physical interaction; IRF7 dna). affinity chromatography technology, epithelial cell, cervical cancer cell line, PMID 10924517; chromatin immunoprecipitation assays, epithelial cell, cervical cancer cell line, PMID 10924517
- IRF7 physically interacts with TICAM1 (physical interaction). anti tag coimmunoprecipitation, kidney cell line, PMID 14739303
- IRF7 physically interacts with TIRAP (physical interaction). anti tag coimmunoprecipitation, kidney cell line, PMID 14739303
- MYC interacts with IRF7 (physical association; IRF7 dna). chromatin immunoprecipitation assay, plasmacytoid dendritic cell, PMID 27630164
- MYD88 interacts with IRF7 (physical association). anti tag coimmunoprecipitation, kidney cell line, PMID 18924132; affinity chromatography technology, PMID 16484229; affinity chromatography technology, PMID 15361868
- MYD88 physically interacts with IRF7 (physical interaction). coimmunoprecipitation, kidney cell line, PMID 16484229; fluorescent resonance energy transfer, kidney cell line, PMID 17018642; two hybrid, PMID 15361868; anti tag coimmunoprecipitation, kidney cell line, PMID 15361868; fluorescent resonance energy transfer, kidney cell line, PMID 15361868
- NCOR2 interacts with IRF7 (physical association; IRF7 dna). chromatin immunoprecipitation assay, plasmacytoid dendritic cell, peripheral blood, PMID 27630164
- PIAS4 interacts with IRF7 (physical association; IRF7 dna). coimmunoprecipitation, PMID 15251447; anti tag coimmunoprecipitation, kidney cell line, PMID 15251447; affinity chromatography technology, PMID 15251447
- PMAIP1 interacts with IRF7 (physical association; IRF7 dna, PMAIP1 dna). electrophoretic mobility supershift assay, epithelial cell, breast adenocarcinoma cell line, PMID 16832344
- Phosphorylation of IRF7 by TBK1 (phosphorylation; TBK1 as enzyme, IRF7 as enzyme target). in-gel kinase assay, epithelial cell, ovary, PMID 15367631
- Phosphorylation of IRF7 by IKBKE (phosphorylation; IKBKE as enzyme, IKBKE as phospho donor, IRF7 as enzyme target). in-gel kinase assay, PMID 12702806; in-gel kinase assay, epithelial cell, ovary, PMID 15367631
- SMAD2 interacts with IRF7 (physical association; IRF7 dna). anti tag coimmunoprecipitation, fibroblast, kidney, PMID 14729983; affinity chromatography technology, PMID 14729983
- SMAD3 interacts with IRF7 (physical association; IRF7 dna). two hybrid, PMID 14729983; anti bait coimmunoprecipitation, epithelial cell, cervical cancer cell line, PMID 14729983; pull down, PMID 14729983; anti tag coimmunoprecipitation, fibroblast, kidney, PMID 14729983; affinity chromatography technology, PMID 14729983
- SMAD4 interacts with IRF7 (physical association; IRF7 dna). anti tag coimmunoprecipitation, fibroblast, kidney, PMID 14729983; affinity chromatography technology, PMID 14729983
- TCF4 interacts with IRF7 (physical association; IRF7 dna). chromatin immunoprecipitation assays, plasmacytoid dendritic cell, lymphoma cell line, PMID 18854153
- TP53 interacts with IRF7 (physical association). chromatin immunoprecipitation assay, epithelial cell, osteosarcoma cell line, PMID 25505178
- TRAF6 interacts with IRF7 (physical association). anti tag coimmunoprecipitation, kidney cell line, PMID 18710948; affinity chromatography technology, PMID 15361868; anti bait coimmunoprecipitation, monocyte, peripheral blood, PMID 21743479; affinity chromatography technology, PMID 21183682; affinity chromatography technology, PMID 22095711; affinity chromatography technology, PMID 18710948
- TRAF6 interacts with IRF7 (physical association; IRF7 dna). anti tag coimmunoprecipitation, kidney cell line, PMID 18710948; affinity chromatography technology, PMID 15361868; anti bait coimmunoprecipitation, monocyte, peripheral blood, PMID 21743479; affinity chromatography technology, PMID 21183682; affinity chromatography technology, PMID 22095711; affinity chromatography technology, PMID 18710948
- TRAF6 physically interacts with IRF7 (physical interaction). anti tag coimmunoprecipitation, kidney cell line, PMID 15361868; coimmunoprecipitation, PMID 15361868; enzymatic study, PMID 18710948